Pathway: 2-deoxy-D-ribose 1-phosphate degradation
Organism: Rhizobium etli (strain ATCC 51251 / DSM 11541 / JCM 21823 / NBRC 15573 / CFN 42)

Class: Carbohydrate degradation

Sub-pathway: D-glyceraldehyde 3-phosphate and acetaldehyde from 2-deoxy-alpha-D-ribose 1-phosphate
Step 1 of 2: Phosphopentomutase, gene deoB (RHE_CH00198), UniProt Q2KDR4, EC 5.4.2.7
  2-deoxy-alpha-D-ribose 1-phosphate = 2-deoxy-D-ribose 5-phosphate [RHEA:27658]
  alpha-D-ribose 1-phosphate = D-ribose 5-phosphate [RHEA:18793]
  Cofactors: Mn(2+)
  Location: Cytoplasm
  Function: Isomerase that catalyzes the conversion of deoxy-ribose 1-phosphate (dRib-1-P) and ribose 1-phosphate (Rib-1-P) to deoxy-ribose 5-phosphate (dRib-5-P) and ribose 5-phosphate (Rib-5-P), respectively.
  Evidence for the pathway: by sequence model
